# Galactose-1-phosphate uridylyltransferase (GALT, UniProt P07902)

Organism: Homo sapiens
Cofactors: 2 Iron, 2 Zinc (II) ion
EC: 2.7.7.12
Copies in the complex: 2

## Reactions catalysed
Uridine diphosphategalactose + Glucose 1-phosphate <=> Uridine diphosphate glucose + Galactose 1-phosphate
Uridine diphosphate glucose + Galactose 1-phosphate <=> Uridine diphosphategalactose + Glucose 1-phosphate
Uridine diphosphategalactose + Glucose 1-phosphate => Galactose 1-phosphate + Uridine diphosphate glucose
α-D-glucose-1-phosphate + UDP-galactose => Uridine diphosphate glucose + Galactose 1-phosphate
Uridine diphosphate glucose => Uridine diphosphategalactose